A KEGG ortholog group

## Functional classification
  KEGG Orthology (KO) > Not Included in Pathway or Brite > Unclassified: signaling and cellular processes > Signaling proteins

Name of this ortholog: transforming growth factor beta regulator 1
KEGG ortholog K28481
Symbol: TBRG1, NIAM

## Genes in model organisms
  Homo sapiens (human): FYRD1
  Mus musculus (house mouse): Tbrg1
  Drosophila melanogaster (fruit fly): CG31111
  Rattus norvegicus (rat): 100911055, Tbrg1
  Danio rerio (zebrafish): fyrd1

## References
  Tompkins VS et al. A novel nuclear interactor of ARF and MDM2 (NIAM) that maintains chromosomal stability. J Biol Chem 282:1322-33 (2007) PMID:17110379
